Pigment biosynthesis in Metarhizium majus (strain ARSEF 297)

Class: Pigment biosynthesis

Member: Laccase 1, gene Mlac1, UniProt A0A0B4HQH6, EC 1.10.3.-
  Cofactors: Cu cation
  Location: Cell surface
  Function: Laccase; part of the Pks1 gene cluster that mediates the biosynthesis of an anthraquinone derivative pigment that contributes to conidial pigmentation that provides protection from UV radiation, heat and cold stress (PubMed:29958281). The polyketide synthase Pks1 produces 1-acetyl-2,4,6,8-tetrahydroxy-9,10-anthraquinone though condensation of acetyl-CoA with malonyl-CoA (Probable). The dehydratase EthD and the laccase Mlac1 further convert the anthraquinone derivative into the final conidial pigment (Probable).
  Evidence for the pathway: curator inference (PMID:29958281)
